salicylaldehyde
Rattus norvegicus, Comparative Toxicogenomics Database, MeSH C013243

Effects on cell and tissue processes:
- salicylaldehyde inhibits the reaction [Hydrogen Peroxide results in increased cell death], in Myocytes, Cardiac, Cell Line (PMID 27046792)
- salicylaldehyde results in increased cell death, in Myocytes, Cardiac, Cell Line (PMID 27046792)
- salicylaldehyde results in increased metal chelating activity, in Myocytes, Cardiac, Cell Line (PMID 27046792)
- [Copper Sulfate affects regulation of metabolic process] which results in increased abundance of salicylaldehyde, in Feces (PMID 32027963)
- salicylaldehyde affects regulation of mitochondrial membrane potential, in Myocytes, Cardiac, Cell Line (PMID 27046792)
- salicylaldehyde inhibits the reaction [Hydrogen Peroxide affects regulation of mitochondrial membrane potential], in Myocytes, Cardiac, Cell Line (PMID 27046792)
